Reactions and enzymes of one metabolic pathway
1. (2E,6E)-farnesyl diphosphate + H2O = beta-eudesmol + diphosphate
   enzyme: beta-eudesmol synthase (EC 4.2.3.68)
   note: natural substrates
   ids: MetaCyc RXN-10636; BRENDA BR49551
2. (2E,6E)-farnesyl diphosphate + H2O = 10-epi-gamma-eudesmol + diphosphate
   enzyme: 10-epi-gamma-eudesmol synthase (EC 4.2.3.84)
   note: natural substrates
   ids: MetaCyc RXN-10637; BRENDA BR49813
3. (2E,6E)-farnesyl diphosphate + H2O = alpha-eudesmol + diphosphate
   enzyme: alpha-eudesmol synthase (EC 4.2.3.85)
   note: natural substrates
   ids: MetaCyc RXN-10635; BRENDA BR49814
Gene names in square brackets are Swiss-Prot proteins with that EC number.

Pathway: eudesmol biosynthesis (MetaCyc pathway; reactions matched in BKMS-react)